CPD-16567 (cpd36933) in ModelSEED biochemistry

formula C6H12O5, charge 0; SMILES C[C@@H]1OC(O)(CO)[C@H](O)[C@H]1O; InChIKey CJJCPDZKQKUXSS-NSHGFSBMSA-N

Synonyms: L-rhamnulofuranose

MetaCyc CPD-16567

Formed in:
- L-Rhamnulose <=> CPD-16567 (rxn41328)
Consumed in:
- ATP + CPD-16567 <=> ADP + H+ + L-Rhamnulose 1-phosphate (rxn43037, EC 2.7.1.5)